# Emerin-actin-NMI-(alphaII)spectrin complex

Organism: Homo sapiens

## Subunits
Actin, cytoplasmic 1 (ACTB, UniProt P60709). Actins are highly conserved proteins that are involved in various types of cell motility and are ubiquitously expressed in all eukaryotic cells.
Emerin (EMD, UniProt P50402). Stabilizes and promotes the formation of a nuclear actin cortical network. Stimulates actin polymerization in vitro by binding and stabilizing the pointed end of growing filaments. Inhibits beta-catenin activity by preventing its accumulation in the nucleus. Acts by influencing the nuclear accumulation of beta-catenin through a CRM1-dependent export pathway. Links centrosomes to the nuclear envelope via a microtubule association. EMD and BAF are cooperative cofactors of HIV-1 infection. Association of EMD with the viral DNA requires the presence of BAF and viral integrase. The association of viral DNA with chromatin requires the presence of BAF and EMD. Required for proper localization of non-farnesylated prelamin-A/C.
N-myc-interactor (NMI, UniProt Q13287). May be involved in augmenting coactivator protein recruitment to a group of sequence-specific transcription factors. Augments cytokine-mediated STAT transcription. Enhances CBP/p300 coactivator protein recruitment to STAT1 and STAT5.
Spectrin alpha chain, non-erythrocytic 1 (SPTAN1, UniProt Q13813). Fodrin, which seems to be involved in secretion, interacts with calmodulin in a calcium-dependent manner and is thus candidate for the calcium-dependent movement of the cytoskeleton at the membrane.